Caption: KEGG classification of the DEGs in the B. licheniformis CBBD302 response to ammonia. (A) The top 20 pathways enriched in KEGG classification after incubation with ammonia; (B) The changes of transcription level of ammonium metabolism related coding genes, short up-arrow: indicates that the marked gene was upregulated while the short down arrow means the marked gene was downregulated; gene pruF was not changed; *The embedded box illustrates the downstream pathway of L-glutamate.
Paper: Exploitation of ammonia-inducible promoters for enzyme overexpression in Bacillus licheniformis. Peili Shen, et al. J Ind Microbiol Biotechnol. 2021 Jun;48(5-6):kuab037. PMC9113418, F2
Pathway figure: Exploitation of ammonia-inducible promoters for enzyme overexpression in Bacillus licheniformis
